Serine/threonine-protein phosphatase PP1-beta catalytic subunit (gene PPP1CB, UniProt P62140, HMDBP01775, locus 2p23); also called PP-1B, PPP1CD

Organism: Homo sapiens
EC: 3.1.3.16, 3.1.3.53
Location: Nucleus; Nucleus; Nucleus; Cytoplasm; nucleolus; nucleoplasm
General function: Involved in hydrolase activity
Specific function: Protein phosphatase that associates with over 200 regulatory proteins to form highly specific holoenzymes which dephosphorylate hundreds of biological targets. Protein phosphatase (PP1) is essential for cell division, it participates in the regulation of glycogen metabolism, muscle contractility and protein synthesis. Involved in regulation of ionic conductances and long-term synaptic plasticity. Component of the PTW/PP1 phosphatase complex, which plays a role in the control of chromatin structure and cell cycle progression during the transition from mitosis into interphase.
Domains: Metallophos (PF00149)

Reactions:
A phosphoprotein + Water = a protein + Phosphate (experimental data)
[Myosin light-chain] phosphate + Water = [myosin light-chain] + Phosphate (experimental data)

Pathways:
Alcoholism (map05034); Amphetamine addiction (map05031); Dopaminergic synapse (map04728); Focal adhesion (map04510); Herpes simplex virus 1 infection (map05168); Hippo signaling pathway (map04390); Insulin signaling pathway (map04910); Long-term potentiation (map04720); mRNA surveillance pathway (map03015); Oocyte meiosis (map04114); Proteoglycans in cancer (map05205); Regulation of actin cytoskeleton (map04810); Vascular smooth muscle contraction (map04270)

Associated metabolites:
Fe2+; Manganese; Glycogen; Calcium; Phosphate; Water

Gene Ontology:
Biological process: regulation of cell adhesion; small molecule metabolic process; triglyceride catabolic process; cell cycle; cell division; negative regulation of transforming growth factor beta receptor signaling pathway; protein dephosphorylation; transforming growth factor beta receptor signaling pathway; glycogen metabolic process; regulation of glycogen biosynthetic process; regulation of glycogen catabolic process
Cellular component: glycogen granule; MLL5-L complex; protein phosphatase type 1 complex; PTW/PP1 phosphatase complex; nucleolus
Function: catalytic activity; hydrolase activity
Molecular function: myosin-light-chain-phosphatase activity; myosin phosphatase activity; metal ion binding

References:
PMID 14702039, PMID 15815621, PMID 15489334, PMID 18669648, PMID 15302935, PMID 19413330, PMID 18083107, PMID 17974005, PMID 12665801, PMID 19377461, PMID 8312365, PMID 7796987, PMID 10906760, PMID 11399775, PMID 11739654, PMID 11564868, PMID 12226088, PMID 15705855